Reaction: 2-Benzoylpyridine (MNXM165864) + H(+) (MNXM1) + NADPH (MNXM738702) = Phenyl(pyridin-2-yl)methanol (MNXM168876) + NADP(+) (MNXM5)
Mass and charge balanced.
Compounds:
- 2-Benzoylpyridine (MNXM165864; sabiorkM:29502), C12H9NO, charge 0, SMILES O=C(C1=CC=CC=C1)C1=CC=CC=N1
- H(+) (MNXM1; mnx:PROTON), H, charge 1, SMILES [H+]
- NADPH (MNXM738702; chebi:57783), C21H26N7O17P3, charge -4, SMILES NC(=O)C1=CN([C@@H]2O[C@H](COP(=O)([O-])OP(=O)([O-])OC[C@H]3O[C@@H](N4C=NC5=C4N=CN=C5N)[C@H](OP(=O)([O-])[O-])[C@@H]3O)[C@@H](O)[C@H]2O)C=CC1
- Phenyl(pyridin-2-yl)methanol (MNXM168876; sabiorkM:29501), C12H11NO, charge 0, SMILES OC(C1=CC=CC=C1)C1=CC=CC=N1
- NADP(+) (MNXM5; chebi:58349), C21H25N7O17P3, charge -3, SMILES NC(=O)C1=CC=C[N+]([C@@H]2O[C@H](COP(=O)([O-])OP(=O)([O-])OC[C@H]3O[C@@H](N4C=NC5=C4N=CN=C5N)[C@H](OP(=O)([O-])[O-])[C@@H]3O)[C@@H](O)[C@H]2O)=C1

The same reaction in each source database:
- SABIO-RK: H+ + NADPH + 2-Benzoylpyridine = NADP+ + Phenyl(pyridin-2-yl)methanol

Names: aldose reductase
EC numbers: 1.1.1.21 (aldose reductase)
Source identifiers: SABIO-RK 13839
MetaNetX MNXR132381
